Graphic representation of pathways for furanodiene-induced cell apoptosis and for doxorubicin-resistant MCF-7 cells outcomes
Furanodiene Induces Extrinsic and Intrinsic Apoptosis in Doxorubicin-Resistant MCF-7 Breast Cancer Cells via NF-κB-Independent Mechanism. Zhang-Feng Zhong, et al. Front Pharmacol. 2017;8:648. PMC5603666, FIGURE 10

Graphic representation of pathways for furanodiene-induced cell apoptosis and for doxorubicin-resistant MCF-7 cells outcomes. Furanodiene preferentially causes cancer cell death through inducing cell apoptosis via extrinsic- and intrinsic-dependent pathways and NF-κB-independent pathway in doxorubicin-resistant MCF-7 breast cancer cells.

Possible Homo sapiens genes, matched automatically to the figure's text: CA1, BAX, BAD
